Complex: Pcdhga1-Pcdha4 complex
Organism: Mus musculus
Source: CORUM 5.0

Subunits:
Pcdha4
Pcdhga1